Organism: Bos taurus
Type: enzyme
General function: Coenzyme transport and metabolism
Specific function: Corepressor targeting diverse transcription regulators. Functions in brown adipose tissue (BAT) differentiation (By similarity). Isoform 2 probably acts as a scaffold for specialized synapses.

Associated metabolites:
NAD; NADH

Protein: C-terminal-binding protein 2 (gene CTBP2, UniProt Q0VCQ1, BMDBP02260)